Pathway figure: The reengineered biosynthetic pathway for the synthesis of (+)-sclerotiorin and 7-epi-sclerotiorin (8) and non-natural azaphilone polyketides
Paper: PMC3350772
